miRNA role in immune response in sepsis
Homo sapiens pathway, WikiPathways WP4329
Classified as: nuclear factor kappa B signaling pathway; immune response pathway

Involvement of cellular miRNAs in the signaling pathway of the immune response in sepsis. Cellular immune miRNAs target important components of the NF-κB signaling pathway at different levels regulating the inflammatory response in the pathogenesis of sepsis. Lower part of the figure illustrates the pathophysiological events in sepsis that lead to tissue injury and subsequent multiple organs failure.

Steps of the pathway:
- Kaposi sarcoma herpesvirus miR-K12-12 leads to (TLR7, TLR8)
- (MIRLET7E, MIR146A, MIRLET7I, MIR146B, MIR223 (MIR223HG)) inhibits TLR4
- LPS binds TLR4
- MIR758 inhibits TLR7
- (MIR146B, MIR149, MIR200B, MIR200C, MIR203A, MIR203B) inhibits MYD88
- MYD88 leads to (MAP3K7, IRAK1, IRAK4, TRAF6, TAB2, TAB1)
- MYD88 leads to (IRAK1, IRAK4, TRAF6)
- (MAP3K7, IRAK1, IRAK4, TRAF6, TAB2, TAB1) leads to IKBKG:CHUK:IKBKB complex
- MYD88 leads to (IRAK1, IRAK4, TRAF6, TRAF3)
- MYD88 leads to IRF7
- IRF7 leads to [Inflammatory response]
- [Inflammatory response] leads to Neutrophil Infiltration/activation (promoted by (IL1A, CXCL8, CCL3, CCL4))
- Neutrophil Infiltration/activation leads to Endothelial permeability (promoted by (HSP70, ICAM1, VCAM1, ELANE, LCN2))
- Endothelial permeability leads to Tissue injury
- Tissue injury leads to Multiple organ failure (promoted by (sFAS, HSP70, GZMB, sFASL))
- (MIR146A, MIR146B) inhibits IRAK1
- (MIR146A, MIR146B) inhibits TRAF6
- TRAF6 leads to IRF5
- IRF5 leads to [Inflammatory response]
- TRAF6 leads to IRF1
- IRF1 leads to [Inflammatory response]
- MIR155HG inhibits TAB2
- TAB1 leads to MAP3Ks
- MAP3Ks leads to MAPK14
- MAP3Ks leads to MAPK8
- MAPK14 leads to [Inflammatory response]
- MAPK8 leads to [Inflammatory response]
- (MIR15, MIR223 (MIR223HG), MIR16-1, MIR16-2) inhibits CHUK
- (MIR199A1, MIR199A2) inhibits IKBKB
- MIR126 inhibits IkB (NFKBIA)
- IkB (NFKBIA):RELA:NFKB2:RELB:c-REL:NFKB1 complex is converted to IkB (NFKBIA) {P} + RELA:NFKB2:RELB:c-REL:NFKB1 complex (catalysed by IKBKG:CHUK:IKBKB complex)
- IkB (NFKBIA) {P} leads to Degradation
- MIR9-1 inhibits NFKB1
- RELA:NFKB2:RELB:c-REL:NFKB1 complex -> TNF [nucleus] (transcription/translation) (dashed line)
- TNF [nucleus] leads to TNF
- TNF leads to [Inflammatory response]
- TNF leads to Intravascular coagulation; NO-induced vasodilation-hypotension; COX2-induced hypotension
- Intravascular coagulation; NO-induced vasodilation-hypotension; COX2-induced hypotension leads to Tissue hypo-perfusion (Hypoxia)
- Tissue hypo-perfusion (Hypoxia) leads to Tissue injury
- (MIR16-1, MIR16-2, MIR19A, MIR125B1, MIR125B2, MIR155, MIR187, MIR122) inhibits TNF
- (MIR145, MIR155) leads to TNF [nucleus]
- (MIR21, MIR29A) leads to TNF [nucleus]
- (MIR21, MIR29A) leads to IL6 [nucleus]
- IL6 [nucleus] is converted to IL6
- (MIRLET7I, MIR146A, MIR187) inhibits IL6
- (MIR16-1, MIR16-2, MIR106A, MIR106B, MIR4461, MIR29A) inhibits IL10
- IL10 [nucleus] leads to IL10

Gene products (67): TLR4, TLR7, MAP3K7, IRAK1, IL1A, MYD88, MIRLET7E, MIR146A, ICAM1, MIRLET7I, MIR146B, MIR223HG, IRAK4, TRAF6, TAB2, TAB1, MIR155HG, IKBKG, CHUK, IKBKB, MIR16-1, MIR16-2, MIR199A1, MIR199A2, MIR126, MIR9-1, TRAF3, TLR8, MIR149, MIR200B, MIR200C, MIR203A, MIR203B, MIR758, MAPK14, MAPK8, IRF5, IRF1, IRF7, NFKBIA, RELA, NFKB2, RELB, REL, NFKB1, CXCL8, CCL3, CCL4, VCAM1, ELANE, LCN2, GZMB, IL6, MIR21, MIR29A, MIR145, MIR155, TNF, IL10, MIR106A, MIR106B, MIR4461, MIR19A, MIR125B1, MIR125B2, MIR187, MIR122

Small molecules: LPS (CHEBI:16412)

Linked pathways: Inflammatory response
Diagram labels: Nucleus; Pro-inflammatory cytokines; Anti-inflammatory cytokines
Notes on components:
- IkB (NFKBIA): IkB Not Specified
- IkB (NFKBIA) {P}: IkB Not Specified
References:
- Giza DE et al. (2016) Cellular and viral microRNAs in sepsis: mechanisms of action and clinical applications. Cell Death Differ. PMID 27740627